ipecoside beta-D-glucosidase
EC 3.2.1.220
Class: Hydrolases > Glycosylases > Glycosidases, i.e. enzymes that hydrolyse O- and S-glycosyl compounds
Systematic name: ipecoside glucohydrolase
Also called: 6-O-methyl-deacetylisoipecoside beta-glucosidase; IpeGlu1

Reaction
- (1) ipecoside + H2O = ipecoside aglycone + D-glucopyranose
- (2) N-deacetylipecoside + H2O = N-deacetylipecoside aglycone + D-glucopyranose
- (3) 6-O-methyl-N-deacetylipecoside + H2O = 6-O-methyl-N-deacetylipecoside aglycone + D-glucopyranose

Reactions in KEGG
- 6-O-Methyldeacetylisoipecoside + H2O <=> D-Glucose + 6-O-Methyl-N-deacetylisoipecoside aglycon (R11682)
- Ipecoside + H2O <=> Ipecoside aglycone + D-Glucose (R13191)
- Deacetylipecoside + H2O <=> N-Deacetylipecoside aglycone + D-Glucose (R13253)
- 6-O-Methyl-N-deacetylipecoside + H2O <=> 6-O-Methyl-N-deacetylipecoside aglycone + D-Glucose (R13254)

Substrates
- ipecoside; H2O; N-deacetylipecoside; 6-O-methyl-N-deacetylipecoside

Products
- ipecoside aglycone; D-glucopyranose; N-deacetylipecoside aglycone; 6-O-methyl-N-deacetylipecoside aglycone

Pathways
- Isoquinoline alkaloid biosynthesis (map00950)

Comment
- The enzyme, isolated from the roots of the plant Carapichea ipecacuanha, preferentially hydrolyses glucosidic ipecoside alkaloids except for their lactams, but shows poor or no activity toward other substrates. IpeGlu1 activity is extremely poor toward 7-O-methyl and 6,7-O,O-dimethyl derivatives. However, 6-O-methyl derivatives are hydrolysed as efficiently as non-methylated substrates. IpeGlu1 accepts both 1alpha(S)-N-deacetylisoipecoside and 1beta(R)-N-deacetylipecoside epimers as substrate, with preference for the 1beta(R)-epimer. 6-O-methyl-N-deacetylisoipecoside is an intermediate in the biosynthesis of the medicinal alkaloid emetine.

Orthologs
- ipecoside beta-D-glucosidase (GLU1, K22092)

History
- EC 3.2.1.220 created 2023

References
- Nomura T et al. The new beta-D-glucosidase in terpenoid-isoquinoline alkaloid biosynthesis in Psychotria ipecacuanha. J Biol Chem 283:34650-9 (2008) PMID:18927081
